Organism: Homo sapiens

Regulation collected from pathway and interaction resources:
AR (Androgen receptor) regulates transcription of [this gene product] [HTRIdb; PMID 20610535]

Intercellular roles and location: intracellular, transmembrane, transmembrane predicted

Target: CLMN
Identifier: Q96JQ2
Protein name: Calmin